2-Oxohept-3-enedioate (cpd01960) in ModelSEED biochemistry

formula C7H6O5, charge -2, mass 170.0; SMILES O=C([O-])C/C=C\CC(=O)C(=O)[O-]; InChIKey ICGKEQXHPZUYSF-UPHRSURJSA-L

Synonyms: (3Z)-6-oxohept-3-enedioate; (4Z)-2-oxohept-4-enedioate; 2-Oxohept-3-ene-1,7-dioate; 2-oxo-hept-3-ene-1,7-dioate; OHED

KEGG C03063; MetaCyc CPD-786; ChEBI 87504, 87507; BiGG 2ohed

Formed in:
- H+ + 5-Carboxy-2-oxohept-3-enedioate => CO2 + 2-Oxohept-3-enedioate (rxn02884, EC 4.1.1.68)
Consumed in:
- H2O + 2-Oxohept-3-enedioate <=> 4-Hydroxy-2-ketopimelate (rxn02882, EC 4.2.1.-, 4.2.1.163)
- H2O + 2-Oxohept-3-enedioate <=> 2,4-Dihydroxyhept-2-enedioate (rxn02883, EC 4.2.1.-)
- 2-Oxohept-3-enedioate <=> 2-Hydroxyhepta-2,4-dienedioate (rxn02885, EC 5.3.2.M1, 5.3.3.-)